heme bearing subunit I of the terminal oxidase
KEGG ortholog K16933
Symbol: doxB

[Functional classification]
  KEGG Orthology (KO) > Not Included in Pathway or Brite > Unclassified: metabolism > Energy metabolism

[Cross-references]
  COG: COG0843

[References]
  Muller FH et al. Coupling of the pathway of sulphur oxidation to dioxygen reduction: characterization of a novel membrane-bound thiosulphate:quinone oxidoreductase. Mol Microbiol 53:1147-60 (2004) doi:10.1111/j.1365-2958.2004.04193.x
  Purschke WG et al. The terminal quinol oxidase of the hyperthermophilic archaeon Acidianus ambivalens exhibits a novel subunit structure and gene organization. J Bacteriol 179:1344-53 (1997) PMID:9023221
